Organism: Drosophila melanogaster

Components:
1. Prosbeta1 (UniProt A0AQH0)
2. Rpt6 (26S proteasome regulatory subunit 8, UniProt O18413)
3. Prosalpha6 (Proteasome subunit alpha type-1, UniProt P12881)
4. Prosalpha3 (Proteasome subunit alpha type-4, UniProt P18053)
5. Prosalpha4 (Proteasome subunit alpha type-7-1, UniProt P22769)
6. Rpn3 (Probable 26S proteasome non-ATPase regulatory subunit 3, UniProt P25161)
7. Rpn8 (26S proteasome non-ATPase regulatory subunit 7, UniProt P26270)
8. Prosalpha2 (Proteasome subunit alpha type-2, UniProt P40301)
9. Prosbeta6 (Proteasome subunit beta type-1, UniProt P40304)
10. Rpt2 (26S proteasome regulatory subunit 4, UniProt P48601)
11. Rpn10 (26S proteasome non-ATPase regulatory subunit 4, UniProt P55035)
12. Prosbeta5 (UniProt Q7K148)
13. Rpn13 (Proteasomal ubiquitin receptor ADRM1 homolog, UniProt Q7K2G1)
14. Rpn6 (26S proteasome non-ATPase regulatory subunit 11, UniProt Q7KLV9)
15. Rpn9 (UniProt Q7KMP8)
16. Rpt1 (UniProt Q7KMQ0)
17. Prosalpha5 (Proteasome subunit alpha type-5, UniProt Q95083)
18. Rpn7 (26S proteasome non-ATPase regulatory subunit 6, UniProt Q9V3G7)
19. Rpn11 (26S proteasome non-ATPase regulatory subunit 14, UniProt Q9V3H2)
20. Rpn2 (26S proteasome non-ATPase regulatory subunit 1, UniProt Q9V3P6)
21. Rpt5 (UniProt Q9V3V6)
22. Rpn5 (UniProt Q9V3Z4)
23. Rpt3 (UniProt Q9V405)
24. Rpn12 (UniProt Q9V436)
25. Prosalpha7 (Proteasome subunit alpha type-3, UniProt Q9V5C6)
26. Prosbeta4 (UniProt Q9VJJ0)
27. Prosbeta7 (Proteasome subunit beta type-4, UniProt Q9VNA5)
28. Prosbeta2 (UniProt Q9VUJ1)
29. Rpn1 (UniProt Q9VW54)
30. Rpt4 (UniProt Q9W414)
31. Prosbeta3 (Proteasome subunit beta type-3, UniProt Q9XYN7)
32. Uch-L5 (UniProt Q9XZ61)
33. Prosalpha1 (Proteasome subunit alpha type-6, UniProt Q9XZJ4)

EC: 3.4.25.1
Evidence: biological system reconstruction evidence based on inference from background scientific knowledge used in manual assertion (ECO:0005547)
References: PMID 19581588

Complex: 26S proteasome complex
Complex Portal accession: CPX-9070

Multi-enzyme complex that functions as the primary degradation machinery for the selective turnover of surplus or damaged proteins within the cell. Proteins targeted for degradation are covalently labeled with polyubiquitin chains which are recognized and removed by the proteasome. The core contains the protease active sites (chymotrypsin-like, trypsin-like and peptidylglutamyl-peptide hydrolyzing) that perform the proteolysis reactions in an internal chamber. The regulatory particles act as a discriminating gateway for potential substrates. The base drives the mechanical substrate unfolding and translocation of the unstructured polypeptides into the degradation chamber of the core peptidase. The lid contains the deubiquitinating enzyme (DUB) that cleaves polyubiquitin chains from targeted substrates as an essential step in proteasomal substrate processing.

Properties: A cylindrical 20S core is composed of four heteroheptameric rings. The two inner beta-rings contain the six proteolytic sites where substrates are cleaved; each ring has caspase-like, trypsin-like, and chymotrypsin-like activity. The two outer rings consist of alpha-subunits, which act as gatekeepers, controlling the accessibility of substrates into the catalytically active beta-chamber

Gene Ontology: proteasome complex (GO:0000502); proteasome-mediated ubiquitin-dependent protein catabolic process (GO:0043161); threonine-type endopeptidase activity (GO:0004298)